Organism: Salmonella arizonae (strain ATCC BAA-731 / CDC346-86 / RSK2980)

Member: Fructose-1,6-bisphosphatase class 1, gene fbp (SARI_03213), UniProt A9MEY3, EC 3.1.3.11
  beta-D-fructose 1,6-bisphosphate + H2O = beta-D-fructose 6-phosphate + phosphate [RHEA:11064]
  Cofactors: Mg(2+)
  Location: Cytoplasm
  Evidence for the pathway: by sequence model
Member: Phosphoenolpyruvate carboxykinase (ATP), gene pckA (SARI_04115), UniProt A9MMC5, EC 4.1.1.49
  oxaloacetate + ATP = phosphoenolpyruvate + ADP + CO2 [RHEA:18617]
  Cofactors: Mn(2+)
  Location: Cytoplasm
  Function: Involved in the gluconeogenesis. Catalyzes the conversion of oxaloacetate (OAA) to phosphoenolpyruvate (PEP) through direct phosphoryl transfer between the nucleoside triphosphate and OAA.
  Evidence for the pathway: by sequence model
Member: Glucose-6-phosphate isomerase, gene pgi (SARI_03461), UniProt A9MHA7, EC 5.3.1.9
  alpha-D-glucose 6-phosphate = beta-D-fructose 6-phosphate [RHEA:11816]
  Location: Cytoplasm
  Function: Catalyzes the reversible isomerization of glucose-6-phosphate to fructose-6-phosphate.
  Evidence for the pathway: by sequence model

Pathway: gluconeogenesis (carbohydrate biosynthesis) in Salmonella arizonae (strain ATCC BAA-731 / CDC346-86 / RSK2980).
